Arrb1 (MGI:MGI:99473)
Organism: Mus musculus
Type: Gene Ontology causal activity model

Annotated activities:
- Arrb1 acts causally upstream of or within regulation of G protein-coupled receptor signaling pathway [PMID 9400383]
- Arrb1 acts causally upstream of or within phototransduction [PMID 11853756]
- Arrb1 has protein binding; input Yes1 [PMID 11546805]
- Arrb1 has protein binding; input Ednra [PMID 11546805]
Other statements:
- Arrb1 (located in intracellular anatomical structure) [PMID 11171997]